Candidate Homo sapiens genes, from OCR of the figure and alias matching: CRTC2, IRS1, STAT3, SMAD2, PIN1, MEF2C, RUNX2, DCSTAMP, CTNNB1
Candidate Mus musculus genes, from OCR of the figure and alias matching: Crtc2, Stat3, Smad2, Pin1, Mef2c, Runx2, Ctnnb1

Caption: Pin1 regulates multiple signal transductions in metabolic organs. Pin1 enhances insulin signaling through binding to IRS-1 and suppresses gluconeogenesis by associating with CRTC2, CREB and Stat3 in the liver. In addition, Pin1 increases liver fibrosis through regulation of the TGF-Smad pathway. In adipocytes, upregulation of insulin signaling by Pin1 leads to the induction of lipid synthesis and obesity. However, Pin1 suppresses myogenesis via degradation of MEF2C and decreases fatty acid synthesis by inhibiting AMPK phosphorylation. Pin1 also enhances osteoblast formation and suppresses osteoclast fusion, thereby preventing osteoporosis. Furthermore, Pin1 is involved in vascular inflammation via the stabilization of p65 protein. Thus, while Pin1 clearly operates as a master regulator of metabolism, its roles in certain tissues, such as pancreatic islets, the kidney, and brown adipose, remain to be determined. (↑): Pin1 positively regulates functions of substrates; (T): Pin1 negatively controls functions of substrates; (dotted lines): The regulation by Pin1 have remained undetermined; (?): There are no reports which elucidate the roles of Pin1 in these tissues.
Paper: Physiological and Pathogenic Roles of Prolyl Isomerase Pin1 in Metabolic Regulations via Multiple Signal Transduction Pathway Modulations. Yusuke Nakatsu, et al. Int J Mol Sci. 2016 Sep;17(9):1495. PMC5037772, F5
Pathway figure: Pin1 regulates multiple signal transductions in metabolic organs
